L-histidine biosynthesis in Burkholderia pseudomallei (strain K96243)

Class: Amino-acid biosynthesis

Sub-pathway: L-histidine from 5-phospho-alpha-D-ribose 1-diphosphate
Step 1 of 9: ATP phosphoribosyltransferase, gene hisG (BPSL3140), UniProt Q63Q85, EC 2.4.2.17
  1-(5-phospho-beta-D-ribosyl)-ATP + diphosphate = 5-phospho-alpha-D-ribose 1-diphosphate + ATP [RHEA:18473]
  Location: Cytoplasm
  Evidence for the pathway: by sequence model
Step 1 of 9: ATP phosphoribosyltransferase regulatory subunit, gene hisZ (BPSL1523), UniProt Q63US3
  Location: Cytoplasm
  Function: Required for the first step of histidine biosynthesis. May allow the feedback regulation of ATP phosphoribosyltransferase activity by histidine.
  Evidence for the pathway: by sequence model
Step 2 of 9: Phosphoribosyl-ATP pyrophosphatase, gene hisE (BPSL3131), UniProt Q63Q94, EC 3.6.1.31
  1-(5-phospho-beta-D-ribosyl)-ATP + H2O = 1-(5-phospho-beta-D-ribosyl)-5'-AMP + diphosphate + H(+) [RHEA:22828]
  Location: Cytoplasm
  Evidence for the pathway: by sequence model
Step 3 of 9: Phosphoribosyl-AMP cyclohydrolase, gene hisI (BPSL3132), UniProt Q63Q93, EC 3.5.4.19
  1-(5-phospho-beta-D-ribosyl)-5'-AMP + H2O = 1-(5-phospho-beta-D-ribosyl)-5-[(5-phospho-beta-D-ribosylamino)methylideneamino]imidazole-4-carboxamide [RHEA:20049]
  Cofactors: Mg(2+), Zn(2+)
  Location: Cytoplasm
  Evidence for the pathway: by sequence model
Step 4 of 9: 1-(5-phosphoribosyl)-5-[(5-phosphoribosylamino)methylideneamino] imidazole-4-carboxamide isomerase, gene hisA (BPSL3134), UniProt Q63Q91, EC 5.3.1.16
  1-(5-phospho-beta-D-ribosyl)-5-[(5-phospho-beta-D-ribosylamino)methylideneamino]imidazole-4-carboxamide = 5-[(5-phospho-1-deoxy-D-ribulos-1-ylimino)methylamino]-1-(5-phospho-beta-D-ribosyl)imidazole-4-carboxamide [RHEA:15469]
  Location: Cytoplasm
  Evidence for the pathway: by sequence model
Step 5 of 9: Imidazole glycerol phosphate synthase subunit HisF, gene hisF (BPSL3133), UniProt Q63Q92, EC 4.3.2.10
  5-[(5-phospho-1-deoxy-D-ribulos-1-ylimino)methylamino]-1-(5-phospho-beta-D-ribosyl)imidazole-4-carboxamide + L-glutamine = D-erythro-1-(imidazol-4-yl)glycerol 3-phosphate + 5-amino-1-(5-phospho-beta-D-ribosyl)imidazole-4-carboxamide + L-glutamate + H(+) [RHEA:24793]
  Location: Cytoplasm
  Evidence for the pathway: by sequence model
Step 5 of 9: Imidazole glycerol phosphate synthase subunit HisH, gene hisH (BPSL3135), UniProt Q63Q90, EC 4.3.2.10, 3.5.1.2
  5-[(5-phospho-1-deoxy-D-ribulos-1-ylimino)methylamino]-1-(5-phospho-beta-D-ribosyl)imidazole-4-carboxamide + L-glutamine = D-erythro-1-(imidazol-4-yl)glycerol 3-phosphate + 5-amino-1-(5-phospho-beta-D-ribosyl)imidazole-4-carboxamide + L-glutamate + H(+) [RHEA:24793]
  L-glutamine + H2O = L-glutamate + NH4(+) [RHEA:15889]
  Location: Cytoplasm
  Function: IGPS catalyzes the conversion of PRFAR and glutamine to IGP, AICAR and glutamate. The HisH subunit catalyzes the hydrolysis of glutamine to glutamate and ammonia as part of the synthesis of IGP and AICAR. The resulting ammonia molecule is channeled to the active site of HisF.
  Evidence for the pathway: by sequence model
Step 6 of 9: Imidazoleglycerol-phosphate dehydratase, gene hisB (BPSL3137), UniProt Q63Q88, EC 4.2.1.19
  D-erythro-1-(imidazol-4-yl)glycerol 3-phosphate = 3-(imidazol-4-yl)-2-oxopropyl phosphate + H2O [RHEA:11040]
  Location: Cytoplasm
  Evidence for the pathway: by sequence model
Step 7 of 9: Histidinol-phosphate aminotransferase 1, gene hisC1 (BPSL0518), UniProt Q63XM1, EC 2.6.1.9
  L-histidinol phosphate + 2-oxoglutarate = 3-(imidazol-4-yl)-2-oxopropyl phosphate + L-glutamate [RHEA:23744]
  Cofactors: pyridoxal 5'-phosphate
  Evidence for the pathway: by sequence model
Step 7 of 9: Histidinol-phosphate aminotransferase 2, gene hisC2 (BPSL3138), UniProt Q63Q87, EC 2.6.1.9
  L-histidinol phosphate + 2-oxoglutarate = 3-(imidazol-4-yl)-2-oxopropyl phosphate + L-glutamate [RHEA:23744]
  Cofactors: pyridoxal 5'-phosphate
  Evidence for the pathway: by sequence model
Step 9 of 9: Histidinol dehydrogenase, gene hisD (BPSL3139), UniProt Q63Q86, EC 1.1.1.23
  L-histidinol + 2 NAD(+) + H2O = L-histidine + 2 NADH + 3 H(+) [RHEA:20641]
  Cofactors: Zn(2+)
  Evidence for the pathway: by sequence model
